Events in order:
1. Molecular initiating event: Activation, beta-2 adrenergic receptor [molecular level]
2. Key event: Proliferation/Clonal Expansion, smooth muscle [cellular level]
3. Key event: Increased activity, beta-2 adrenergic receptor [molecular level]
4. Key event: Hypertrophy/hyperplasia, smooth muscle [cellular level]
5. Key event: relaxation, smooth muscle [tissue level]
6. Adverse outcome: Promotion, mesovarian leiomyomas [tissue level]

Causal links:
- Activation, beta-2 adrenergic receptor leads to Increased activity, beta-2 adrenergic receptor (adjacent, evidence high)
- Proliferation/Clonal Expansion, smooth muscle leads to Hypertrophy/hyperplasia, smooth muscle (adjacent, evidence high)
- Increased activity, beta-2 adrenergic receptor leads to relaxation, smooth muscle (adjacent, evidence high)
- Hypertrophy/hyperplasia, smooth muscle leads to Promotion, mesovarian leiomyomas (non-adjacent, evidence high)
- relaxation, smooth muscle leads to Proliferation/Clonal Expansion, smooth muscle (non-adjacent, evidence high)

Taxa (evidence): CD-1 mouse (high), SD rat (high)
Sex: Female (high)

Name: Beta-2 adrenergic agonist activity leading to mesovarian leiomyomas in the rat and mouse
Adverse outcome pathway 164, AOP-Wiki. Short name: Beta-2 adrenergic agonist induction of mesovarian leiomyomas

Abstract:
This putative adverse outcome pathway (AOP) outlines potential key events leading to a tumor outcome in standard carcinogenicity models. This information is based largely on modes of action described previously in cited literature sources and is intended as a resource template for AOP development and data organization. Presentation in this Wiki does not indicate EPA acceptance of a particular pathway for a given reference agent, only that the information has been proposed in some manner. In addition, this putative AOP relates to the model species indicated and does not directly address issues of human relevance.

References:
1. Gibson, J. P., Sells, D. M., Cheng, H. C., and Yuh, L. (1987). Induction of uterine leiomyomas in mice by medroxalol and prevention by propranolol. Toxicologic pathology 15(4), 468-73.
2. Gopinath, C., and Gibson, W. A. (1987). Mesovarian leiomyomas in the rat. Environmental health perspectives 73, 107-13.